Kinetic measurements of one enzymatic reaction
Escherichia coli: allose kinase (EC 2.7.1.55), alsK (P32718). Source: Divergent evolution of function in the ROK sugar kinase superfamily: role of enzyme loops in substrate specificity (PMID 17979299).
  - forward direction; rate law Michaelis-Menten; recombinant; pH 7.6, 25 °C; kcat/Km(D-Altrose) 160 ± 20 M^-1 s^-1, concentration(ATP) 0.0075 M, Km(D-Altrose) 0.21 ± 0.03 M, kcat 34 ± 2.2 s^-1
  - forward direction
Mus musculus: sedoheptulokinase (EC 2.7.1.14), Shpk (Q9D5J6). Source: Characterization of mammalian sedoheptulokinase and mechanism of formation of erythritol in sedoheptulokinase deficiency (PMID 18775706).
  - forward direction; tissue liver; kcat/Km(D-Altrose) 2.2 M^-1 s^-1, concentration(Enzyme) 0.00025 mg/ml, concentration(D-Altrose) 0 to 0.05 M, concentration(ATP) 0.001 M

Reaction: ATP + D-Altrose <-> ADP + D-Altrose 6-phosphate (SABIO-RK)